Ca2+/CAM-VGCC/RYR signaling pathway
KEGG network element N01649, Homo sapiens
Type: Reference

[Definition]
Ca2+(cyto) == CALM == (CAV,RYR)

[Steps]
(1) Ca2+(cyto) (Calcium cation) forms a complex with CALM (CALM1, CALM2, CALM3).
(2) CALM forms a complex with (CAV,RYR) (((CACNA1S, CACNA1C, CACNA1A, CACNA1B, CACNA1E), (RYR1, RYR2, RYR3))).

[Metabolites]
Calcium cation (C00076)

[Genes]
CALM1; calmodulin 1 (GeneID 801)
CALM2; calmodulin 2 (GeneID 805)
CALM3; calmodulin 3 (GeneID 808)
CACNA1S; calcium voltage-gated channel subunit alpha1 S (GeneID 779)
CACNA1C; calcium voltage-gated channel subunit alpha1 C (GeneID 775)
CACNA1A; calcium voltage-gated channel subunit alpha1 A (GeneID 773)
CACNA1B; calcium voltage-gated channel subunit alpha1 B (GeneID 774)
CACNA1E; calcium voltage-gated channel subunit alpha1 E (GeneID 777)
RYR1; ryanodine receptor 1 (GeneID 6261)
RYR2; ryanodine receptor 2 (GeneID 6262)
RYR3; ryanodine receptor 3 (GeneID 6263)

[Network maps]
Calcium signaling (nt06528)

[References]
Tidow H and Nissen P. Structural diversity of calmodulin binding to its target sites. FEBS J 280:5551-65 (2013) doi:10.1111/febs.12296
Kovalevskaya NV et al. Structural analysis of calmodulin binding to ion channels demonstrates the role of its plasticity in regulation. Pflugers Arch 465:1507-19 (2013) doi:10.1007/s00424-013-1278-0
